Pathway figure: This figure describes the role of the P-TEFb complex in stabilizing RNA elongation
Paper: Deregulations in the Cyclin-Dependent Kinase-9-Related Pathway in Cancer: Implications for Drug Discovery and Development. Gaetano Romano. ISRN Oncol. 2013;2013:305371. PMC3690251, F4

Caption: This figure describes the role of the P-TEFb complex in stabilizing RNA elongation. Panel (a) illustrates a nonpermissive state for RNA elongation. In this configuration, RNA pol II is associated with N-TEF, and the RNA pol II CTD is not phosphorylated. In this case, RNA transcription can start but stops prematurely. Panel (b) shows a state of transition, in which P-TEFb is about to substitute N-TEF in the transcription complex. P-TEFb contains the complex Cdk9/cyclin partner. Panel (c) exhibits a permissive state for RNA elongation. The presence of P-TEFb in the transcription complex phosphorylates the RNA pol II CTD, which, in turn, allows for the stabilization of the RNA transcript elongation. Abbreviations: RNA pol II: RNA polymerase II; N-TEF: negative transcription factor; CTD: carboxyl terminal domain of RNA pol II; P-TEFb: positive transcription factor b.
